Kinetic measurements of one enzymatic reaction
Homo sapiens: tryptophan 5-monooxygenase (EC 1.14.16.4), TPH1 (P17752). Source: Cloning and expression of recombinant human pineal tryptophan hydroxylase in Escherichia coli: purification and characterization of the cloned enzyme (PMID 10525150).
  - forward direction; tissue pineal gland; cofactor Fe2+; rate law Michaelis-Menten; recombinant; pH 7.6; concentration(Fe2+) 0.0001 M, concentration(L-Tryptophan) 0.00015 M, Km(Tetrahydrobiopterin) 4.5e-05 M
  - forward direction; tissue pineal gland; cofactor Fe2+; rate law Allosteric feedback inhibition; recombinant; pH 7.6; concentration(Tetrahydrobiopterin) 0.00025 M, concentration(Fe2+) 0.0001 M, Km(L-Tryptophan) 2e-05 M
  - forward direction; tissue pineal gland; cofactor Fe2+; rate law Product inhibition; recombinant; pH 7.6; concentration(Fe2+) 0.0001 M, Ki(5-Hydroxy-L-tryptophan) 3.5e-05 M
  - forward direction; tissue pineal gland; inhibited by L-Phenylalanine; cofactor Fe2+; rate law Competitive inhibition; recombinant; pH 7.6; concentration(unknown compound) 0.02 mg/ml, concentration(Tetrahydrobiopterin) 0.0002 M, concentration(Fe2+) 0.0001 M, concentration(L-Phenylalanine) 5e-05 to 0.0001 M, Ki(L-Phenylalanine) 0.00015 M
Homo sapiens: tryptophan 5-monooxygenase (EC 1.14.16.4), TPH1 (P17752). Source: Different properties of the central and peripheral forms of human tryptophan hydroxylase (PMID 15663479).
  - forward direction; tissue pineal gland; rate law Substrate inhibition; recombinant; pH 7, 30 °C; concentration(L-Tryptophan) 0 to 0.0005 M, concentration(Tetrahydrobiopterin) 0.00025 M, Vmax 1.085e-05 ± 4.333e-07 mol s^-1 g^-1, Ki(L-Tryptophan) 0.00074 ± 0.000141 M, Km(L-Tryptophan) 1.06e-05 M
  - forward direction; tissue pineal gland; rate law Substrate inhibition; recombinant; pH 7, 30 °C; concentration(L-Tryptophan) 0.0001 M, Km(Tetrahydrobiopterin) 2.7e-05 ± 3e-06 M, Vmax 1.085e-05 ± 4.333e-07 mol s^-1 g^-1, concentration(Tetrahydrobiopterin) 0 to 0.0016 M
  - forward direction; tissue pineal gland; rate law Substrate inhibition; recombinant; pH 7, 30 °C; concentration(Tetrahydrobiopterin) 0.00025 M, Ki(L-Tryptophan) 0.000385 ± 7e-05 M, Km(L-Tryptophan) 2.28e-05 M, concentration(L-Tryptophan) 0 to 0.0005 M, Vmax 1.077e-05 ± 7.167e-07 mol s^-1 g^-1
  - forward direction; tissue pineal gland; rate law Substrate inhibition; recombinant; pH 7, 30 °C; Km(Tetrahydrobiopterin) 3.9e-05 ± 8e-06 M, concentration(L-Tryptophan) 0.0001 M, Vmax 1.077e-05 ± 7.167e-07 mol s^-1 g^-1, concentration(Tetrahydrobiopterin) 0 to 0.0016 M
  - forward direction; tissue pineal gland; rate law Substrate inhibition; pH 7, 30 °C; Vmax 2.667e-10 ± 1e-10 mol s^-1 g^-1, concentration(Tetrahydrobiopterin) 0.00025 M, Km(L-Tryptophan) 1.11e-05 M, Ki(L-Tryptophan) 0.000282 ± 3e-05 M, concentration(L-Tryptophan) 0 to 0.0005 M
  - forward direction; tissue pineal gland; rate law Substrate inhibition; pH 7, 30 °C; Ki(Tetrahydrobiopterin) 0.001144 ± 0.000281 M, Km(Tetrahydrobiopterin) 0.000146 ± 2.6e-05 M, concentration(L-Tryptophan) 0.0001 M, Vmax 2.667e-10 ± 1e-10 mol s^-1 g^-1, concentration(Tetrahydrobiopterin) 0 to 0.0016 M
  - forward direction; tissue brain
Homo sapiens: tryptophan 5-monooxygenase (EC 1.14.16.4), TPH2 (Q8IWU9). Source: Different properties of the central and peripheral forms of human tryptophan hydroxylase (PMID 15663479).
  - forward direction; tissue brain stem; rate law Substrate inhibition; recombinant; pH 7, 30 °C; Km(Tetrahydrobiopterin) 1.28e-05 M, concentration(L-Tryptophan) 0.0001 M, concentration(Tetrahydrobiopterin) 0 to 0.0016 M, Vmax 3.367e-06 mol s^-1 g^-1
  - forward direction; tissue brain stem; rate law Substrate inhibition; recombinant; pH 7, 30 °C; Km(L-Tryptophan) 4.34e-05 M, concentration(Tetrahydrobiopterin) 0.00025 M, Vmax 3.367e-06 mol s^-1 g^-1, Ki(L-Tryptophan) 0.000755 ± 0.000115 M, concentration(L-Tryptophan) 0 to 0.0005 M
  - forward direction; tissue brain stem; rate law Substrate inhibition; recombinant; pH 7, 30 °C; concentration(L-Tryptophan) 0.0001 M, concentration(Tetrahydrobiopterin) 0 to 0.0016 M, Km(Tetrahydrobiopterin) 2.02e-05 M, Vmax 3.233e-06 mol s^-1 g^-1
  - forward direction; tissue brain stem; rate law Substrate inhibition; recombinant; pH 7, 30 °C; concentration(Tetrahydrobiopterin) 0.00025 M, Ki(L-Tryptophan) 0.00097 ± 0.000328 M, concentration(L-Tryptophan) 0 to 0.0005 M, Vmax 3.233e-06 mol s^-1 g^-1, Km(L-Tryptophan) 4.03e-05 M
  - forward direction; tissue brain stem; rate law Substrate inhibition; pH 7, 30 °C; Km(Tetrahydrobiopterin) 0.000281 ± 5.8e-05 M, Ki(Tetrahydrobiopterin) 0.002565 ± 0.001134 M, concentration(L-Tryptophan) 0.0001 M, Vmax 2.667e-10 ± 3.333e-11 mol s^-1 g^-1, concentration(Tetrahydrobiopterin) 0 to 0.0016 M
  - forward direction; tissue brain stem; rate law Substrate inhibition; pH 7, 30 °C; Vmax 2.667e-10 ± 3.333e-11 mol s^-1 g^-1, Ki(L-Tryptophan) 0.000562 ± 8.4e-05 M, concentration(L-Tryptophan) 0 to 0.0005 M, Km(L-Tryptophan) 1.31e-05 M, concentration(Tetrahydrobiopterin) 0.00025 M
Oryctolagus cuniculus: tryptophan 5-monooxygenase (EC 1.14.16.4), TPH1 (P17290). Source: Tryptophan hydroxylase. Purification and some properties of the enzyme from rabbit hindbrain (PMID 1126946).
  - forward direction; tissue hindbrain; rate law Michaelis-Menten; pH 7.5, 37 °C; concentration(unknown compound) 1.117e-05 katal l^-1, concentration(L-Tryptophan) 2e-05 to 8e-05 M, concentration(Tetrahydrobiopterin) 0.00015 M, Km(L-Tryptophan) 3.2e-05 M
  - forward direction; tissue hindbrain; inhibited by L-Phenylalanine; rate law Competitive inhibition; pH 7.5, 37 °C; concentration(L-Phenylalanine) 0 to 5e-05 M, concentration(L-Tryptophan) 2e-05 to 8e-05 M, Ki(L-Phenylalanine) 0.000197 M, concentration(Tetrahydrobiopterin) 0.00015 M, concentration(unknown compound) 1.117e-05 katal l^-1

Reaction: L-Tryptophan + O2 + Tetrahydrobiopterin <-> H2O + 6,7-Dihydrobiopterin + 5-Hydroxy-L-tryptophan (SABIO-RK)
Pathways: Metabolic pathways; Phenylalanine metabolism; Tryptophan metabolism
KEGG Reaction: R01814
MetaNetX Reaction: MNXR141670